EC 3.1.1.48: fusarinine-C ornithinesterase (BRENDA)
Reaction: N5-acyl-L-ornithine ester + H2O = N5-acyl-L-ornithine + an alcohol
Class: Hydrolases > Acting on ester bonds > Carboxylic-ester hydrolases
Synonyms: ornithine esterase, esterase, fusarinine C ornithine, esterase EstB

Protein:
- Penicillium sp., Aspergillus fumigatus, Escherichia coli [Emery 1976, Kragl 2007]
- ATCC 12822; Fusarium sambucinum [Emery 1976]

Natural substrates and products:
- fusarinine C + H2O -> ?; Penicillium sp. [Emery 1976]
- fusarinine C + H2O -> ? (iron metabolism); Fusarium sambucinum [Emery 1976]

Substrates and products:
- fusarinine B + H2O -> fusarinine A + fusarinine; Fusarium sambucinum [Emery 1976]
- fusarinine C + H2O -> fusarinine A + fusarinine; Fusarium sambucinum [Emery 1976]
- N,N',N''-triacetylfusarinine C + H2O -> ?; Fusarium sambucinum [Emery 1976]
- N5-dinitrophenyl-L-ornithine methyl ester + H2O -> N5-dinitrophenyl-L-ornithine + methanol; Penicillium sp., Fusarium sambucinum [Emery 1976]
- triacetylfusarinine C + H2O -> ?; Escherichia coli, Aspergillus fumigatus [Kragl 2007]

Inhibitors (-):
- HgCl2; Fusarium sambucinum [Emery 1976]
- N-Bromoacetamide; Fusarium sambucinum [Emery 1976]
- N-ethylmaleimide; Fusarium sambucinum [Emery 1976]
- N5-Dinitrophenyl-L-ornithine methyl ester; Fusarium sambucinum [Emery 1976]
- p-chloromercuribenzoate; Fusarium sambucinum [Emery 1976]

KM:
- 0.1 mM for N5-Dinitrophenyl-L-ornithine methyl ester; Fusarium sambucinum [Emery 1976]
- 0.4 mM for triacetylfusarinine C; Escherichia coli [Kragl 2007]

Specific activity:
- 0.1 µmol/min/mg; Fusarium sambucinum [Emery 1976]

Localisation:
- cytoplasm; Aspergillus fumigatus [Kragl 2007]

Molecular weight:
- 32700 Da (calculation from sequence of cDNA); Aspergillus fumigatus [Kragl 2007]

pH optimum:
- 7.5; Fusarium sambucinum [Emery 1976]

pH range:
- 6-7; Escherichia coli [Kragl 2007]
- 6.5-9 (about 50% of maximal activity at pH 6.5 and pH 9.0, no activity at pH 10.0); Fusarium sambucinum [Emery 1976]

Temperature range:
- 25-37 °C; Escherichia coli [Kragl 2007]

Thermal stability:
- 20 °C (significant loss of activity after 10 min); Fusarium sambucinum [Emery 1976]
- 40 °C (85% loss of activity after 20 min); Fusarium sambucinum [Emery 1976]
- 50 °C (complete loss of activity after 20 min); Fusarium sambucinum [Emery 1976]

Purification:
- Talon metal resin affinity chromatography; Aspergillus fumigatus [Kragl 2007]

Names used:
- esterase EstB; Escherichia coli, Aspergillus fumigatus [Kragl 2007]

References:
[Emery 1976] Emery, T. Fungal ornithine esterases: relationship to iron transport (1976), Biochemistry, 15, 2723-2728.
[Kragl 2007] Kragl, C.; Schrettl, M.; Abt, B.; Sarg, B.; Lindner, H.H.; Haas, H. EstB-mediated hydrolysis of the siderophore triacetylfusarinine C optimizes iron uptake of Aspergillus fumigatus (2007), Eukaryot. Cell, 6, 1278-1285.